TCA cycle
Bos taurus pathway, WikiPathways WP999
This pathway was inferred from Homo sapiens pathway WP78 with a 100.0% conversion rate.
Classified as: citric acid cycle pathway

The citric acid cycle, also known as the tricarboxylic acid cycle (TCA cycle) or the Krebs cycle, (or rarely, the Szent-Gyorgyi-Krebs cycle) is a series of enzyme-catalysed chemical reactions of central importance in all living cells that use oxygen as part of cellular respiration. In eukaryotes, the citric acid cycle occurs in the matrix of the mitochondrion. The components and reactions of the citric acid cycle were established by seminal work from both Albert Szent-Gyorgyi and Hans Krebs). 
Source: [Wikipedia]((https://en.wikipedia.org/wiki/Citric_acid_cycle))

Interactions (the order is not curated; it follows the arrows of the diagram):
1. [Metabolism of amino acids] -> acetyl-CoA (dashed line)
2. [Degradation of Fatty Acids] -> acetyl-CoA (dashed line)
3. [Glucose metabolism] -> acetyl-CoA (dashed line)
4. citrate -> [Fatty Acid Synthesis] (dashed line)
5. oxaloacetate + acetyl-CoA + water -> citrate + CoA (catalysed by CS; PMID 7060582)
6. cis-aconitate <-> citrate (also taking part, side not shown in the drawing: water; catalysed by ACO2; PMID 13018271, 949837)
7. (S)-malate + NAD <-> oxaloacetate + NADH (catalysed by MDH2; PMID 7730305, 7730304)
8. D-threo-Isocitrate <-> cis-aconitate (also taking part, side not shown in the drawing: water; catalysed by ACO2; PMID 13018271, 949837)
9. D-threo-Isocitrate + NAD => 2-oxoglutarate + CO₂ + NADH (catalysed by (IDH3B, IDH3G, IDH3A); PMID 8187868, 3724458)
10. 2-oxoglutarate + CO₂ + NADPH => D-threo-Isocitrate + NADP (catalysed by IDH2; PMID 8187868, 3052428, 7961626, 12234803)
11. 2-oxoglutarate + NAD + CoA => succinyl-CoA + CO₂ + NADH (catalysed by (DLST, DLD, OGDH (LOC132342072)); PMID 10672230)
12. succinyl-CoA + Pi + (GDP, ADP) <-> succinate + CoA + (GTP, ATP) (catalysed by (SUCLG2, SUCLG1); PMID 9765290)
13. succinate + ubiquinone-10 -> fumarate + ubiquinol-10 (catalysed by (SDHA, SDHC, SDHD, SDHB))
14. succinate -> [Electron Transport Chain] (dashed line)
15. fumarate <-> (S)-malate (also taking part, side not shown in the drawing: water; catalysed by FH)

Genes and proteins (17): IDH3B, SDHA, SUCLG2, ACO2, SUCLG1, DLST, IDH3G, SDHC, IDH2, SDHD, SDHB, CS, IDH3A, DLD, LOC132342072, FH, MDH2

Metabolites: GTP, GDP, CO₂, water, NADH, oxaloacetate, ubiquinone-10, cis-aconitate, NADP, D-threo-Isocitrate, NAD, ubiquinol-10, (S)-malate, succinate, ATP, CoA, acetyl-CoA, 2-oxoglutarate, ADP, NADPH, citrate, fumarate, succinyl-CoA, Pi

Linked pathways: Degradation of Fatty Acids; Metabolism of amino acids; Electron Transport Chain; Fatty Acid Synthesis; Glucose metabolism
Diagram labels: Mitochondrion
Notes on components:
- GTP: The ChEBI ID with the correct charge is: 37565
- GDP: The ChEBI ID with the correct charge is: 58189
- NADH: The ChEBI ID with the correct charge is: 57945
- cis-aconitate: The ChEBI ID with the correct charge is: 16383
- D-threo-Isocitrate: The ChEBI ID with the correct charge is: 15562
- [Metabolism of amino acids]: Not all metabolic pathways of amino acids are connected to the TCa cycle.
- succinate: The ChEBI ID with the correct charge is: 30031
- ATP: The ChEBI ID with the correct charge is: 30616
- CoA: The ChEBI ID with the correct charge is: 57287
- acetyl-CoA: The ChEBI ID with the correct charge is: 57288
- ADP: The ChEBI ID with the correct charge is: 456216
- NADPH: The ChEBI ID with the correct charge is: 57783
- succinyl-CoA: The ChEBI ID with the correct charge is: 57292
Literature for components:
- SUCLG2: PMID 15234968
References:
- Johnson JD et al. (1998) Characterization of the ATP- and GTP-specific succinyl-CoA synthetases in pigeon. The enzymes incorporate the same alpha-subunit. J Biol Chem. PMID 9765290
- Comte B et al. (2002) Reverse flux through cardiac NADP(+)-isocitrate dehydrogenase under normoxia and ischemia. Am J Physiol Heart Circ Physiol. PMID 12234803
- Lambeth DO et al. (2004) Expression of two succinyl-CoA synthetases with different nucleotide specificities in mammalian tissues. J Biol Chem. PMID 15234968
- Des Rosiers C et al. (1994) Reversibility of the mitochondrial isocitrate dehydrogenase reaction in the perfused rat liver. Evidence from isotopomer analysis of citric acid cycle intermediates. J Biol Chem. PMID 7961626
- Fernandez CA et al. (1995) Modeling of liver citric acid cycle and gluconeogenesis based on 13C mass isotopomer distribution analysis of intermediates. J Biol Chem. PMID 7730305
- Sazanov LA et al. (1994) Proton-translocating transhydrogenase and NAD- and NADP-linked isocitrate dehydrogenases operate in a substrate cycle which contributes to fine regulation of the tricarboxylic acid cycle activity in mitochondria. FEBS Lett. PMID 8187868
- Hoek JB et al. (1988) Physiological roles of nicotinamide nucleotide transhydrogenase. Biochem J. PMID 3052428
- Des Rosiers C et al. (1995) Isotopomer analysis of citric acid cycle and gluconeogenesis in rat liver. Reversibility of isocitrate dehydrogenase and involvement of ATP-citrate lyase in gluconeogenesis. J Biol Chem. PMID 7730304
- Sheu KF et al. (1999) The alpha-ketoglutarate dehydrogenase complex. Ann N Y Acad Sci. PMID 10672230
- Krebs HA et al. (1952) The conversion of citrate into cis-aconitate and isocitrate in the presence of aconitase. Biochem J. PMID 13018271
- Krebs, H. A. et al. (1937) The Role of Citric Acid in Intermediate Metabolism in Animal Tissues. Enzymologia. PMID 6998725
- Gabriel JL et al. (1986) Activity of purified NAD-specific isocitrate dehydrogenase at modulator and substrate concentrations approximating conditions in mitochondria. Metabolism. PMID 3724458
- Liu TC et al. (1993) Identification of two missense mutations in a dihydrolipoamide dehydrogenase-deficient patient. Proc Natl Acad Sci U S A. PMID 8506365
- Lawson AM et al. (1976) Urinary organic acids in man. I. Normal patterns. Clin Chem. PMID 949837
- Greksák M et al. (1982) Citrate synthesis in intact rat-liver mitochondria is irreversible. Eur J Biochem. PMID 7060582